# neuropeptide γ
Type: peptide

Targets:
- NK1 receptor [TACR1] (agonist, full agonist; pIC50 7.6-7.7; human; PMID 8702757)
- NK2 receptor (agonist; pEC50 9.5; guinea pig; PMID 1311427)